ketosteroid,NADPH:oxygen oxidoreductase (20-hydroxylating,ester-producing)
KEGG reaction R07192

Equation
Ketosteroid + NADPH + H+ + Oxygen <=> Steroid ester + NADP+ + H2O

Compounds
H2O (C00001, H2O)
NADPH (C00005, C21H30N7O17P3)
NADP+ (C00006, C21H29N7O17P3)
Oxygen (C00007, O2)
H+ (C00080, H)
Ketosteroid (C06479)
Steroid ester (C15506)

Substrate-product pairs
NADPH / NADP+ (RC00001)

Enzymes
ketosteroid monooxygenase (EC 1.14.13.54)
